Organism: Pseudomonas pavonaceae

Member: Haloalkane dehalogenase, gene dhaA, UniProt P0A3G4, EC 3.8.1.5
  1-haloalkane + H2O = a halide anion + a primary alcohol + H(+) [RHEA:19081] PMID:9687453
  Function: Catalyzes hydrolytic cleavage of carbon-halogen bonds in halogenated aliphatic compounds, leading to the formation of the corresponding primary alcohols, halide ions and protons. Has a broad substrate specificity, as it is able to dehalogenate mono- and di- chlorinated and brominated alkanes (up to at least C10), and the two isomers of 1,3-dichloropropene to 3-chloroallyl alcohol; the highest activity was found with 1,2-dibromoethane, while no activity was observed with the analog 1,2-dichloroethane.

Pathway: haloalkane degradation (xenobiotic degradation) in Pseudomonas pavonaceae.
